Automatic matches of the figure's words to Homo sapiens gene names (unchecked): RHO, GATA4, EGR1

Caption: Cardiac myocytes respond to altered haemodynamics by activating multiple intracellular signalling pathways that are implicated in the maintenance and regulation of cardiac myocyte fucntion. Mechanical loading can be sensed by cardiomyocytes through a diverse group of membrane anchored mechanosensors including stretch activated ion channels, cell membrane - spanning G-protein coupled receptors, growth factor receptors, and integrins. This mechanical sensation is then converted to biochemical signals by triggering the multi-step activation of downstream partners in an array of signalling cascades in the cytoplasm. The highlights of such cascades include the three modules of the MAPK family underscored by the activation of Ras, the JAK-STAT pathway, Rac activation, calcium and NO signalling. The convergence of these pathways results in the activation of select transcription factors including NF-AT and NF-kB which then translocate to the nucleus and modulate the expression of a panel of mechanosenstive genes including egr-1 and iex-1. Ultimately, the net sum of gene expression reprogramming in cardiomyocytes dictates the functional response of the cell to mechanical stress.
Paper: Mechanotransduction gone awry. Diana E. Jaalouk, et al. Nat Rev Mol Cell Biol. ;10(1):63-73. PMC2668954, F4
Pathway figure: Mechanotransduction gone awry
